glycine N-acyltransferase
KEGG ortholog K22749
Symbol: GLYATL2
EC: 2.3.1.13

Functional classification
KEGG Orthology (KO) > Not Included in Pathway or Brite > Unclassified: metabolism > Enzymes with EC numbers
Enzymes > 2. Transferases > 2.3  Acyltransferases > 2.3.1  Transferring groups other than aminoacyl groups > 2.3.1.13  glycine N-acyltransferase

Genes in model organisms
Homo sapiens (human): GLYATL2

Cross-references
GO: 0047961

References
Waluk DP et al. Identification of glycine N-acyltransferase-like 2 (GLYATL2) as a transferase that produces N-acyl glycines in humans. FASEB J 24:2795-803 (2010) doi:10.1096/fj.09-148551
